Reaction: NADH (MNXM10) + H(+) (MNXM1) + dehydroabietadienal (MNXM734770) = dehydroabietadienol (MNXM738350) + NAD(+) (MNXM8)
Mass and charge balanced.
Compounds:
- NADH (MNXM10; chebi:57945), C21H27N7O14P2, charge -2, SMILES NC(=O)C1=CN([C@@H]2O[C@H](COP(=O)([O-])OP(=O)([O-])OC[C@H]3O[C@@H](N4C=NC5=C4N=CN=C5N)[C@H](O)[C@@H]3O)[C@@H](O)[C@H]2O)C=CC1
- H(+) (MNXM1; mnx:PROTON), H, charge 1, SMILES [H+]
- dehydroabietadienal (MNXM734770; metacycM:CPD-8724), C20H28O, charge 0, SMILES CC(C)C1=CC=C2C(=C1)CCC1[C@](C)(C=O)CCC[C@]21C
- dehydroabietadienol (MNXM738350; metacycM:CPD-8722), C20H30O, charge 0, SMILES CC(C)C1=CC=C2C(=C1)CCC1[C@](C)(CO)CCC[C@]21C
- NAD(+) (MNXM8; chebi:57540), C21H26N7O14P2, charge -1, SMILES NC(=O)C1=CC=C[N+]([C@@H]2O[C@H](COP(=O)([O-])OP(=O)([O-])OC[C@H]3O[C@@H](N4C=NC5=C4N=CN=C5N)[C@H](O)[C@@H]3O)[C@@H](O)[C@H]2O)=C1

The same reaction in each source database:
- ModelSEED: NAD + dehydroabietadienol = NADH + H+ + dehydroabietadienal

Names: alcohol dehydrogenase [NAD(P)+]; ALCOHOL-DEHYDROGENASE-NADP+-RXN.c.metaexp.CPD-8722_CPD-8724_NAD_NADH; alcohol dehydrogenase [NAD(P)]; alcohol:NAD(P)+ oxidoreductase; aldehyde reductase (NADPH/NADH); retinal reductase; alcohol dehydrogenase [NAD(P)(+)]
EC numbers: 1.1.1.71 (alcohol dehydrogenase [NAD(P)(+)])
Source identifiers: ModelSEED rxn36289
MetaNetX MNXR181615
